Pathway: tetrahydrofolate interconversion
Organism: Corynebacterium diphtheriae (strain ATCC 700971 / NCTC 13129 / Biotype gravis)

Class: One-carbon metabolism

Member: Formate--tetrahydrofolate ligase, gene fhs (DIP1253), UniProt Q6NH87, EC 6.3.4.3
  (6S)-5,6,7,8-tetrahydrofolate + formate + ATP = (6R)-10-formyltetrahydrofolate + ADP + phosphate [RHEA:20221]
  Evidence for the pathway: by sequence model
Member: Bifunctional protein FolD, gene folD (DIP0620), UniProt Q6NIZ6, EC 1.5.1.5, 3.5.4.9
  (6R)-5,10-methylene-5,6,7,8-tetrahydrofolate + NADP(+) = (6R)-5,10-methenyltetrahydrofolate + NADPH [RHEA:22812]
  (6R)-5,10-methenyltetrahydrofolate + H2O = (6R)-10-formyltetrahydrofolate + H(+) [RHEA:23700]
  Evidence for the pathway: by sequence model
Member: Serine hydroxymethyltransferase, gene glyA (DIP0932), UniProt Q6NI47, EC 2.1.2.1
  (6R)-5,10-methylene-5,6,7,8-tetrahydrofolate + glycine + H2O = (6S)-5,6,7,8-tetrahydrofolate + L-serine [RHEA:15481]
  Cofactors: pyridoxal 5'-phosphate
  Location: Cytoplasm
  Evidence for the pathway: by sequence model
